NAA50 (N(alpha)-acetyltransferase 50, NatE catalytic subunit)
Signalling relations curated in SPIKE. Organism: Homo sapiens.

Interacts with: TRAF6 (Y2H) [PMID 17145710]; EIF1B (Y2H) [PMID 17145710]